MNXR111685: R08106

Reaction: fluoride (MNXM1092965) + H(+) (MNXM1) + catechol (MNXM731896) = 1-Fluorocyclohexadiene-cis,cis-1,2-diol (MNXM6611)
Mass and charge balanced.

The same reaction in each source database:
- KEGG R08106: 1-Fluorocyclohexadiene-cis,cis-1,2-diol <=> Catechol + Hydrofluoric acid
- ModelSEED rxn07895 (R08106): 1-Fluorocyclohexadiene-cis,cis-1,2-diol = H+ + Catechol + F-
